A drug

Properties:
* Formula: C19H27NO. C3H6O3
* Exact mass: 375.2410
* Mol weight: 375.50

Efficacy:
* Analgesic, Opioid receptor agonist/antagonist

Targets:
* OPRK1
* OPRM1

Pathways of the targets:
* Neuroactive ligand-receptor interaction (hsa04080)

Class:
* Neuropsychiatric agent
* DG01564  Opioid receptor agonist
* Analgesic
* DG01984  Opioid analgesics

The drug described above: Pentazocine lactate (USP)
KEGG drug D02111
Also called: Talwin (TN)

Classification:
* Anatomical Therapeutic Chemical (ATC) classification > N NERVOUS SYSTEM > N02 ANALGESICS > N02A OPIOIDS > N02AD Benzomorphan derivatives > N02AD01 Pentazocine
* Drug groups > Neuropsychiatric agent > DG01564  Opioid receptor agonist > DG00819  Pentazocine
* Drug groups > Analgesic > DG01984  Opioid analgesics > DG00819  Pentazocine
* Target-based classification of drugs > G Protein-coupled receptors > Rhodopsin family > Opioid > OPRM1
* Target-based classification of drugs > G Protein-coupled receptors > Rhodopsin family > Opioid > OPRK1

Comment:
* Benzomorphan derivative
* ATC code: N02AD01
* Chemical structure group: DG00819
* Product (DG00819): D00498<JP> D02227<JP>

Cross-references:
* CAS: 17146-95-1
* PubChem: 7849172
* LigandBox: D02111
* NIKKAJI: J349.622H
